role of parkin in ubiquitin-proteasomal pathway

Organism: Homo sapiens
Source: BioCarta (as imported by the Pathway Interaction Database) parkinpathway

Steps (the source gives no order; links and order are inferred where one step's product is used by another), forming a cycle whose starting point here is arbitrary:

Step 1: Complex assembly
Equation: SUMO-1 (SUMO1) + ubiquitin → adp + SUMO-1/ubiquitin
Catalyst: atp
Where:
  SUMO-1/ubiquitin = complex of ubiquitin, SUMO-1 (SUMO1)
Followed by: step 2, step 7

Step 2: Complex assembly
Equation: UbC6/7 → SUMO-1 (SUMO1) + UbC6/7/ubiquitin
Catalyst: SUMO-1/ubiquitin
Where:
  UbC6/7 = any of UB E2G 1 (UBE2G1), UB E2F (23665), UB E2G 2 (UBE2G2)
  UbC6/7/ubiquitin = complex of ubiquitin, UbC6/7
Followed by: step 1, step 3

Step 3: Complex assembly
Equation: UbC6/7/ubiquitin + PAEL-R (GPR37) + Parkin (PRKN) → UbC6/7/Parkin/PAEL-R/ubiquitin
Where:
  UbC6/7/Parkin/PAEL-R/ubiquitin = complex of PAEL-R (GPR37), ubiquitin, Parkin (PRKN), UbC6/7
Followed by: step 4

Step 4: Complex assembly
Equation: UbC6/7/Parkin/PAEL-R/ubiquitin → UbC6/7 + PAEL-R/ubiquitin + Parkin (PRKN)
Where:
  PAEL-R/ubiquitin = complex of PAEL-R (GPR37), ubiquitin
Followed by: step 2, step 5, step 3

Step 5: Complex assembly
Equation: Substrate + UbCH7/8/ubiquitin + Parkin (PRKN) → UbCH7/8/Parkin/Substrate/ubiquitin
Where:
  UbCH7/8/ubiquitin = complex of ubiquitin, UbCH7/8
  UbCH7/8 = any of UB E2L 6 (UBE2L6), UB E2L 3 (UBE2L3), UB E2-18, UB E2E 2 (UBE2E2)
  UbCH7/8/Parkin/Substrate/ubiquitin = complex of ubiquitin, Substrate, UbCH7/8, Parkin (PRKN)
Followed by: step 6

Step 6: Complex assembly
Equation: UbCH7/8/Parkin/Substrate/ubiquitin → Substrate/ubiquitin + UbCH7/8 + Parkin (PRKN)
Where:
  Substrate/ubiquitin = complex of ubiquitin, Substrate
Followed by: step 5, step 7, step 3

Step 7: Complex assembly
Equation: UbCH7/8 → SUMO-1 (SUMO1) + UbCH7/8/ubiquitin
Catalyst: SUMO-1/ubiquitin
Followed by: step 1, step 5

Members (9): 23665, GPR37, PRKN, SUMO1, UBE2E2, UBE2G1, UBE2G2, UBE2L3, UBE2L6